Hair cell differentiation enabled by gfi1ab Drer
GO-CAM causal activity model. Organism: Danio rerio.

Activities:
1. activity of gfi1ab [mutant phenotype: PMID 32814237]
   is causally upstream of or within hair cell differentiation [mutant phenotype: PMID 32814237]
Other statements:
- gfi1ab
- hair cell differentiation
- molecular_function

Gene products: gfi1ab